(R)-3-(aryl)lactoyl-CoA dehydratase
Rhea reaction RHEA:60108

Enzyme classification: EC 4.2.1.175, (R)-3-(aryl)lactoyl-CoA dehydratase
Equation: (R)-3-(4-hydroxyphenyl)lactoyl-CoA = (E)-4-coumaroyl-CoA + H2O
Participants:
- (R)-3-(4-hydroxyphenyl)lactoyl-CoA [(R)-3-(4-hydroxyphenyl)lactoyl-CoA(4−)]: CHEBI:143007; formula C30H40N7O19P3S, charge -4; SMILES CC(C)(COP(=O)([O-])OP(=O)([O-])OC[C@H]1O[C@@H](n2cnc3c(N)ncnc32)[C@H](O)[C@@H]1OP(=O)([O-])[O-])[C@@H](O)C(=O)NCCC(=O)NCCSC(=O)[C@H](O)Cc1ccc(O)cc1
- (E)-4-coumaroyl-CoA [trans-4-coumaroyl-CoA(4−)]: CHEBI:85008; formula C30H38N7O18P3S, charge -4; SMILES CC(C)(COP(=O)([O-])OP(=O)([O-])OC[C@H]1O[C@@H](n2cnc3c(N)ncnc32)[C@H](O)[C@@H]1OP(=O)([O-])[O-])[C@@H](O)C(=O)NCCC(=O)NCCSC(=O)/C=C/c1ccc(O)cc1
- H2O [water]: CHEBI:15377; formula H2O, charge 0; SMILES O
Reaction SMILES (left to right): CC(C)(COP(=O)([O-])OP(=O)([O-])OC[C@H]1O[C@@H](N2C=NC3=C2N=CN=C3N)[C@H](O)[C@@H]1OP(=O)([O-])[O-])[C@@H](O)C(=O)NCCC(=O)NCCSC(=O)[C@H](O)CC1=CC=C(O)C=C1>>CC(C)(COP(=O)([O-])OP(=O)([O-])OC[C@H]1O[C@@H](N2C=NC3=C2N=CN=C3N)[C@H](O)[C@@H]1OP(=O)([O-])[O-])[C@@H](O)C(=O)NCCC(=O)NCCSC(=O)/C=C/C1=CC=C(O)C=C1.[H]O[H]
Status: approved, chemically balanced.
Cross-references: MetaCyc RXN-19898; KEGG R12488

Enzymes curated in Swiss-Prot (2 proteins, 1 organisms):
- Clostridium sporogenes: fldC, (R)-phenyllactyl-CoA dehydratase beta subunit (Q93AL8; experimental; PMID:10849007, PMID:11967068); fldB, (R)-phenyllactyl-CoA dehydratase alpha subunit (Q93AL9; experimental; PMID:10849007, PMID:11967068)

Literature: PMID:10849007, PMID:29168502, PMID:11967068, PMID:18337824, PMID:15374661
